Organism: Escherichia coli O6:H1 (strain CFT073 / ATCC 700928 / UPEC)

Sub-pathway: putrescine from agmatine
Step 1 of 1: Agmatinase, gene speB (c3522), UniProt Q8FE36, EC 3.5.3.11
  agmatine + H2O = urea + putrescine [RHEA:13929]
  Cofactors: Mn(2+)
  Function: Catalyzes the formation of putrescine from agmatine.
  Evidence for the pathway: by sequence model

Pathway: putrescine biosynthesis via agmatine pathway (amine and polyamine biosynthesis) in Escherichia coli O6:H1 (strain CFT073 / ATCC 700928 / UPEC).
